UDP-α-D-xylose biosynthesis

Source: MetaCyc pathway diagram

Identifier: PWY-4821

Processes:
1. H2O + UDP-α-D-glucose + 2 NAD+ => 2 NADH + 3 H+ + UDP-α-D-glucuronate
   catalysed by: UDP-glucose dehydrogenase; AglM; UDP-glucose dehydrogenase (inhibited by UDP-α-D-glucuronate, UDP-α-D-xylose, NADH, p-chloromercuribenzoate); Ugd (needs or is activated by NADH); TuaD; Ugd; UDPGDH
2. H+ + UDP-α-D-glucuronate => CO2 + UDP-α-D-xylose
   catalysed by: UDP-D-xylose synthase / UDP-D-apiose synthase (inhibited by UDP-α-D-glucose, UDP, UTP, NADH, UDP-α-D-xylose, 2-mercaptoethanol); UDP-xylose synthase 1; UDP-glucuronate decarboxylase; UDP-glucuronate decarboxylase [membrane]; UDP-glucuronate decarboxylase (inhibited by Mn2+, Ca2+, UDP-α-D-xylose, dTDP, dTTP, UTP); UDP-glucuronate decarboxylase (needs or is activated by dTMP [Golgi membrane]) (inhibited by UTP [Golgi membrane], UDP [Golgi membrane], dTTP [Golgi membrane], UDP-α-D-xylose [Golgi membrane]); UDP-D-apiose synthase / UDP-D-xylose synthase (needs or is activated by NAD+) (inhibited by NADH, ammonium chloride, potassium chloride, UDP, UDP-α-D-galacturonate, UDP-α-D-xylose, ammonium sulfate, Mg2+)
